A drug

Properties:
Formula: C6508H10116N1724O2028S44
Exact mass: 146276.9156
Mol weight: 146367.23
Type: Peptide Monoclonal antibody
Sequence: (Heavy chain) EVTLRESGPG LVKPTQTLTL TCTLYGFSLS TSDMGVDWIR QPPGKGLEWL AHIWWDDVKR YNPALKSRLT ISKDTSKNQV VLKLTSVDPV DTATYYCART VSSGYIYYAM DYWGQGTLVT VSSASTKGPS VFPLAPSSKS TSGGTAALGC LVKDYFPEPV TVSWNSGALT SGVHTFPAVL QSSGLYSLSS VVTVPSSSLG TQTYICNVNH KPSNTKVDKK VEPKSCDKTH TCPPCPAPEA AGGPSVFLFP PKPKDTLMIS RTPEVTCVVV DVSHEDPEVK FNWYVDGVEV HNAKTKPREE QYNSTYRVVS VLTVLHQDWL NGKEYKCKVS NKALPAPIEK TISKAKGQPR EPQVYTLPPS REEMTKNQVS LTCLVKGFYP SDIAVEWESN GQPENNYKTT PPVLDSDGSF FLYSKLTVDK SRWQQGNVFS CSVMHEALHN HYTQKSLSLS PGK (Light chain) DIQMTQSPSS LSASVGDRVT ISCRASQDIR NYLNWYQQKP GKAPKLLIFY TSKLHSGVPS RFSGSGSGTD YTLTISSLQP EDIATYYCQQ GNTLPLTFGG GTKVEIKRTV AAPSVFIFPP SDEQLKSGTA SVVCLLNNFY PREAKVQWKV DNALQSGNSQ ESVTEQDSKD STYSLSSTLT LSKADYEKHK VYACEVTHQG LSSPVTKSFN RGEC (Disulfide bridge: H22-H97, H150-H206, H226-L214, H232-H'232, H235-H'235, H267-H327, H373-H431, H'22-H'97, H'150-H'206, H'226-L'214, H'267-H'327, H'373-H'431, L23-L88, L134-L194, L'23-L'88, L'134-L'194)

Efficacy:
Anti-inflammatory, Anti-IL-13 antibody

Targets:
IL13

The drug described above: Cendakimab (USAN/INN)
KEGG drug D11843
Also called: Cendakimab (genetical recombination) (JAN)

Classification:
Target-based classification of drugs > Cytokines and receptors > Cytokines > Interleukins > IL13

Comment:
Treatment of eosinophilic esophagitis

Cross-references:
CAS: 2151032-62-9
PubChem: 433774518
